BioModels MODEL2312010001: Amstein2017 - TNFR1-mediated Nf-κB signaling, Petri Net 

Organism: Homo sapiens
Publication: PMID 28754124


Species
- NF-κB_n:Gen_A20: symbol P0; initial 0; UniProt P19838 NFKB1; UniProt Q00653 NFKB2; UniProt Q04206 RELA; UniProt Q01201 RELB; UniProt Q04864 REL; Ensembl ENSG00000118503
- Gen_A20: symbol P1; initial 0; Ensembl ENSG00000118503
- NF-κB_n:Gen_IκB: symbol P2; initial 0; Ensembl ENSG00000100906; UniProt P19838 NFKB1; UniProt Q00653 NFKB2; UniProt Q04206 RELA; UniProt Q01201 RELB; UniProt Q04864 REL
- Gen_IκB: symbol P3; initial 0; Ensembl ENSG00000100906
- TNFR1: symbol P4; initial 0; UniProt P19438 TNFRSF1A
- TNF: symbol P5; initial 0
- TNFR1:TNF: symbol P6; initial 0; UniProt P01375 TNF; UniProt P19438 TNFRSF1A
- TRADD: symbol P7; initial 0; UniProt Q15628 TRADD
- TNFR1:TNF:TRADD: symbol P8; initial 0; UniProt P01375 TNF; UniProt P19438 TNFRSF1A; UniProt Q15628 TRADD
- RIP1: symbol P9; initial 0; UniProt Q13546 RIPK1
- TNFR1:TNF:TRADD:RIP1: symbol P10; initial 0; UniProt P01375 TNF; UniProt P19438 TNFRSF1A; UniProt Q15628 TRADD; UniProt Q13546 RIPK1
- TNFR1:TNF:TRADD:RIP1:TRAF2: symbol P11; initial 0; UniProt P01375 TNF; UniProt P19438 TNFRSF1A; UniProt Q15628 TRADD; UniProt Q13546 RIPK1; UniProt Q12933 TRAF2
- TRAF2: symbol P12; initial 0; UniProt Q12933 TRAF2
- cIAPs: symbol P13; initial 0; UniProt Q13490 BIRC2; UniProt Q13489 BIRC3
- TNFR1:TNF:TRADD:RIP1:TRAF2:cIAPs: symbol P14; initial 0; UniProt P01375 TNF; UniProt P19438 TNFRSF1A; UniProt Q15628 TRADD; UniProt Q13546 RIPK1; UniProt Q12933 TRAF2
- RSC_ub: symbol P15; initial 0; UniProt Q15628 TRADD; UniProt Q13546 RIPK1; UniProt Q12933 TRAF2
- IKK: symbol P16; initial 0; UniProt O15111 CHUK
- TAK1: symbol P17; initial 0; UniProt O43318 MAP3K7
- RSC_ub:TAK1:IKK: symbol P18; initial 0; UniProt Q15628 TRADD; UniProt Q13546 RIPK1; UniProt Q12933 TRAF2; UniProt O43318 MAP3K7; UniProt O15111 CHUK
- RSC_ub:TAK1:IKK:A20: symbol P19; initial 0; UniProt Q15628 TRADD; UniProt Q13546 RIPK1; UniProt Q12933 TRAF2; UniProt O43318 MAP3K7; UniProt O15111 CHUK; UniProt P21580 TNFAIP3
- RSC_ub:TAK1:IKK:NF-κB:IκB: symbol P20; initial 0; UniProt Q15628 TRADD; UniProt Q13546 RIPK1; UniProt Q12933 TRAF2; UniProt O43318 MAP3K7; UniProt O15111 CHUK; UniProt P19838 NFKB1; UniProt Q00653 NFKB2; UniProt Q04206 RELA
- NF-κB:IκB: symbol P21; initial 0; UniProt P19838 NFKB1; UniProt Q00653 NFKB2; UniProt Q04206 RELA; UniProt Q01201 RELB; UniProt Q04864 REL; UniProt P25963 NFKBIA
- NF-κB:IκB_n: symbol P22; initial 0; UniProt P19838 NFKB1; UniProt Q00653 NFKB2; UniProt Q04206 RELA; UniProt Q01201 RELB; UniProt Q04864 REL; UniProt P25963 NFKBIA
- NF-κB: symbol P23; initial 0; UniProt P19838 NFKB1; UniProt Q00653 NFKB2; UniProt Q04206 RELA; UniProt Q01201 RELB; UniProt Q04864 REL; UniProt P25963 NFKBIA
- NF-κB_n: symbol P24; initial 0; UniProt P19838 NFKB1; UniProt Q00653 NFKB2; UniProt Q04206 RELA; UniProt Q01201 RELB; UniProt Q04864 REL
- IκB: symbol P25; initial 0; UniProt P25963 NFKBIA
- IκB_n: symbol P26; initial 0; UniProt P25963 NFKBIA
- IκB_p: symbol P27; initial 0; UniProt P25963 NFKBIA
- A20: symbol P28; initial 0; UniProt P21580 TNFAIP3

Reactions
1. SynTNFR1 (production): (nothing) => TNFR1
2. SynTNF (production): (nothing) => TNF
3. Bin1 (non-covalent binding): TNF + TNFR1 => TNFR1:TNF
4. SynTRADD (production): (nothing) => TRADD
5. Bin2 (non-covalent binding): TNFR1:TNF + TRADD => TNFR1:TNF:TRADD
6. SynRIP1 (production): (nothing) => RIP1
7. Bin3 (non-covalent binding): TNFR1:TNF:TRADD + RIP1 => TNFR1:TNF:TRADD:RIP1
8. Bin4 (non-covalent binding): TNFR1:TNF:TRADD:RIP1 + TRAF2 => TNFR1:TNF:TRADD:RIP1:TRAF2
9. SynTRAF2 (production): (nothing) => TRAF2
10. Ubi (ubiquitination): TNFR1:TNF:TRADD:RIP1:TRAF2:cIAPs => RSC_ub
11. Bin5 (non-covalent binding): TNFR1:TNF:TRADD:RIP1:TRAF2 + cIAPs => TNFR1:TNF:TRADD:RIP1:TRAF2:cIAPs
12. SyncIAPs (production): (nothing) => cIAPs
13. SynTAK1 (production): (nothing) => TAK1
14. SynIKK (production): (nothing) => IKK
15. Bin6 (non-covalent binding): RSC_ub + IKK + TAK1 => RSC_ub:TAK1:IKK
16. Bin11 (non-covalent binding): RSC_ub:TAK1:IKK + A20 => RSC_ub:TAK1:IKK:A20
17. Bin7 (non-covalent binding): RSC_ub:TAK1:IKK + NF-κB:IκB => RSC_ub:TAK1:IKK:NF-κB:IκB
18. Exp: NF-κB:IκB_n => NF-κB:IκB
19. Bin10 (non-covalent binding): NF-κB_n + IκB_n => NF-κB:IκB_n
20. Dis1 (dissociation): RSC_ub:TAK1:IKK:A20 => (nothing)
21. Dis2 (dissociation): RSC_ub:TAK1:IKK:NF-κB:IκB => NF-κB + RSC_ub:TAK1:IKK + IκB_p
22. Imp1: NF-κB => NF-κB_n
23. Bin12 (non-covalent binding): IκB + NF-κB => NF-κB:IκB
24. SynNF-κB (production): (nothing) => NF-κB
25. Imp2: IκB => IκB_n
26. Proteasomal_deg (degradation): IκB_p => (nothing)
27. DegNF-κB (degradation): NF-κB => (nothing)
28. SynA20 (production): NF-κB_n:Gen_A20 => A20 + Gen_A20 + NF-κB_n
29. Bin8: Gen_A20 + NF-κB_n => NF-κB_n:Gen_A20
30. SynIκB (production): NF-κB_n:Gen_IκB => Gen_IκB + NF-κB_n + IκB
31. Bin9 (non-covalent binding): Gen_IκB + NF-κB_n => NF-κB_n:Gen_IκB